Gluconeogenesis in Agathobacter rectalis (strain ATCC 33656 / DSM 3377 / JCM 17463 / KCTC 5835 / VPI 0990) (Eubacterium rectale)

Class: Carbohydrate biosynthesis

Member: Phosphoenolpyruvate carboxykinase (ATP), gene pckA (EUBREC_2002), UniProt C4ZBL1, EC 4.1.1.49
  oxaloacetate + ATP = phosphoenolpyruvate + ADP + CO2 [RHEA:18617]
  Cofactors: Mn(2+)
  Location: Cytoplasm
  Function: Involved in the gluconeogenesis. Catalyzes the conversion of oxaloacetate (OAA) to phosphoenolpyruvate (PEP) through direct phosphoryl transfer between the nucleoside triphosphate and OAA.
  Evidence for the pathway: by sequence model
